Reaction: L-Glutamate + 2-Oxoglutarate <-> L-Glutamate + CO2 + Succinate semialdehyde (SABIO-RK)

Escherichia coli: 4-aminobutyrate transaminase (EC 2.6.1.19), gabT (P22256), puuE (P50457). Source: Kinetic and crystallographic analysis of active site mutants of Escherichia coli gamma-aminobutyrate aminotransferase (PMID 15723541).
  - L-Glutamate + 2-Oxoglutarate => Succinate semialdehyde + CO2 + L-Glutamate; cofactor Pyridoxal phosphate
  - L-Glutamate + 2-Oxoglutarate => L-Glutamate + CO2 + Succinate semialdehyde; cofactor Pyridoxal phosphate
  - L-Glutamate + 2-Oxoglutarate => CO2 + Succinate semialdehyde + L-Glutamate; cofactor Pyridoxal phosphate
  - 2-Oxoglutarate + L-Glutamate => Succinate semialdehyde + L-Glutamate + CO2; cofactor Pyridoxal phosphate
Escherichia coli: 4-aminobutyrate transaminase (EC 2.6.1.19), puuE (P50457), gabT (P22256). Source: Kinetic and crystallographic analysis of active site mutants of Escherichia coli gamma-aminobutyrate aminotransferase (PMID 15723541).
  - 2-Oxoglutarate + L-Glutamate => L-Glutamate + CO2 + Succinate semialdehyde; cofactor Pyridoxal phosphate; pH 8, 25 °C; concentration(L-Glutamate) 0.08 M, concentration(Pyridoxal phosphate) 4e-05 M, concentration(2-Oxoglutarate) 0.0024 M, kcat 6e-05 ± 2e-05 s^-1
  - 2-Oxoglutarate + L-Glutamate => L-Glutamate + CO2 + Succinate semialdehyde; cofactor Pyridoxal phosphate
  - L-Glutamate + 2-Oxoglutarate => CO2 + L-Glutamate + Succinate semialdehyde; cofactor Pyridoxal phosphate